Subunit: ENPP2
Organism: Homo sapiens

Complexes listed under this subunit:
1. ENPP2 x2 [PDB; PDB:4zg6, PDB:4zg9, PDB:8c3p, PDB:8c3o]